Reaction: Formylisoglutamine + H2O <=> Isoglutamine
KEGG reaction R04879

Equation:
Formylisoglutamine + H2O <=> Isoglutamine

Compounds:
* H2O (C00001, H2O)
* Isoglutamine (C16673, C5H10N2O3)
* Formylisoglutamine (C16674, C6H10N2O4)

Substrate-product pairs:
* Isoglutamine / Formylisoglutamine (RC00165)

Pathways:
* Histidine metabolism (map00340)
